# Replication protein A complex
Organism: Schizosaccharomyces pombe 972h-
Complex Portal accession: CPX-26457
Also called: DNA replication factor A complex
Assembly: Heterotrimer

Single-stranded DNA binding protein complex involved in all processes that involve single-stranded (ss)DNA by binding to and protecting exposed ssDNA from nucleases. Forms a physical platform to recruit other factors to the DNA including those involved in DNA damage signaling, DNA repair, and DNA replication. RPA protects against inappropriate telomere recombination, and upon telomere uncapping, prevents cell proliferation by a checkpoint-independent pathway. RPA prevents degradation of ssDNA and prevents formation of secondary structures.

Properties: RPA can associate with ssDNA in different modalities; a low affinity mode which binds 8-12 nucleotides (nts) and a high-affinity compact mode involving four major DBDs from ssb1/RFA1 and ssb2/RFA2 that bends a 28 nts ssDNA tract into a horse-shoe shaped configuration. ssb3/RFA33 is thought to provide a structural role within the complex. Multiple RPAs may assemble on ssDNA and form higher order assemblies that modulate its function.

Gene Ontology: DNA replication factor A complex (GO:0005662); single-stranded DNA binding (GO:0003697); DNA replication (GO:0006260); DNA repair (GO:0006281); telomere maintenance (GO:0000723); mitotic recombination (GO:0006312)

Components:
ssb1 (Replication factor A protein 1, UniProt Q92372), 1 copy
ssb2 (Replication factor A protein 2, UniProt Q92373), 1 copy
ssb3 (Replication factor A protein 3, UniProt Q92374), 1 copy

Evidence: physical interaction evidence used in manual assertion (ECO:0000353); intact:EBI-15597558
References: PMID 30575763, PMID 16921379, PMID 8702843